References for The Dense Granule Protein 6 (GRA6) Family (TC 9.B.11)
============================================================

Gendrin, C., A. Bittame, C. Mercier, and M.F. Cesbron-Delauw. (2010). Post-translational membrane sorting of the Toxoplasma gondii GRA6 protein into the parasite-containing vacuole is driven by its N-terminal domain. Int J Parasitol 40: 1325-1334.